Organism: Homo sapiens
Specific function: Key regulator of transforming growth factor beta (TGFB1, TGFB2 and TGFB3) that controls TGF-beta activation by maintaining it in a latent state during storage in extracellular space (PubMed:2022183, PubMed:8617200, PubMed:8939931). Associates specifically via disulfide bonds with the Latency-associated peptide (LAP), which is the regulatory chain of TGF-beta, and regulates integrin-dependent activation of TGF-beta (PubMed:8617200, PubMed:8939931, PubMed:15184403). Outcompeted by LRRC32/GARP for binding to LAP regulatory chain of TGF-beta (PubMed:22278742).
Domains: EGF_CA (PF07645), TB (PF00683), cEGF (PF12662)

Associated metabolites
TGF-beta

Pathways
TGF-beta signaling pathway (map04350)

Gene Ontology
Biological process: post-translational protein modification; cellular protein metabolic process; sequestering of TGFbeta in extracellular matrix; regulation of transforming growth factor beta activation
Cellular component: endoplasmic reticulum lumen; extracellular region; extracellular matrix; protein-containing complex; collagen-containing extracellular matrix; microfibril
Molecular function: calcium ion binding; transforming growth factor beta binding; microfibril binding; transforming growth factor beta-activated receptor activity

References
PMID 15815621, PMID 15489334, PMID 18088087, PMID 24275569, PMID 27339457, PMID 26091039, PMID 10743502, PMID 10930463, PMID 11104663, PMID 16157329, PMID 22278742, PMID 2350783, PMID 8537398, PMID 2022183, PMID 8617200, PMID 10677208, PMID 12429738, PMID 15184403, PMID 15567420, PMID 18677313, PMID 14607119

Protein: Latent-transforming growth factor beta-binding protein 1 (gene LTBP1, UniProt Q14766, HMDBP14565); also called LTBP-1, Transforming growth factor beta-1-binding protein 1, TGF-beta1-BP-1